MNXR150125: R08029

Reaction: pinostrobin = (S)-pinocembrin
Not balanced or not checked.
Compounds:
- pinostrobin (MNXM1372139; chebi:80491), C16H14O4, charge 0, SMILES COC1=CC(O)=C2C(=O)C[C@@H](C3=CC=CC=C3)OC2=C1
- (S)-pinocembrin (MNXM174222; chebi:28157), C15H12O4, charge 0, SMILES O=C1C[C@@H](C2=CC=CC=C2)OC2=CC(O)=CC(O)=C12

The same reaction in each source database:
- KEGG R08029: Pinocembrin <=> Pinostrobin
- ModelSEED rxn07819 (R08029): Pinocembrin = Pinostrobin
